Organism: Rattus norvegicus (Rat)

Member: Histone acetyltransferase KAT7, gene Kat7, UniProt Q810T5, EC 2.3.1.48
  L-lysyl-[histone] + acetyl-CoA => N(6)-acetyl-L-lysyl-[histone] + CoA + H(+) [RHEA:21992]
  Regulation: Histone acetyltransferase activity is inhibited by GMNN in the context of a complex with CDT1, inhibiting histone H4 acetylation and DNA replication licensing.
  Location: Nucleus. Chromosome. Chromosome, centromere. Cytoplasm, cytosol
  Function: Catalytic subunit of histone acetyltransferase HBO1 complexes, which specifically mediate acetylation of histone H3 at 'Lys-14' (H3K14ac), thereby regulating various processes, such as gene transcription, protein ubiquitination, immune regulation, stem cell pluripotent and self-renewal maintenance and embryonic development. Some complexes also catalyze acetylation of histone H4 at 'Lys-5', 'Lys-8' and 'Lys-12' (H4K5ac, H4K8ac and H4K12ac, respectively), regulating DNA replication initiation, regulating DNA replication initiation. Specificity of the HBO1 complexes is determined by the scaffold subunit: complexes containing BRPF scaffold (BRPF1, BRD1/BRPF2 or BRPF3) direct KAT7/HBO1 specificity towards H3K14ac, while complexes containing JADE (JADE1, JADE2 and JADE3) scaffold direct KAT7/HBO1 specificity towards histone H4. H3K14ac promotes transcriptional elongation by facilitating the processivity of RNA polymerase II. Acts as a key regulator of hematopoiesis by forming a complex with BRD1/BRPF2, directing KAT7/HBO1 specificity towards H3K14ac and promoting erythroid differentiation (By similarity). H3K14ac is also required for T-cell development (By similarity). KAT7/HBO1-mediated acetylation facilitates two consecutive steps, licensing and activation, in DNA replication initiation: H3K14ac facilitates the activation of replication origins, and histone H4 acetylation (H4K5ac, H4K8ac and H4K12ac) facilitates chromatin loading of MCM complexes, promoting DNA replication licensing. Acts as a positive regulator of centromeric CENPA assembly: recruited to centromeres and mediates histone acetylation, thereby preventing centromere inactivation mediated by SUV39H1, possibly by increasing histone turnover/exchange. Involved in nucleotide excision repair: phosphorylation by ATR in response to ultraviolet irradiation promotes its localization to DNA damage sites, where it mediates histone acetylation to facilitate recruitment of XPC at the damaged DNA sites. Acts as an inhibitor of NF-kappa-B independently of its histone acetyltransferase activity (By similarity).
  Evidence for the pathway: by similarity
Member: Nuclear protein localization protein 4 homolog, gene Nploc4, UniProt Q9ES54
  Location: Cytoplasm, cytosol. Endoplasmic reticulum. Nucleus
  Function: The ternary complex containing UFD1, VCP and NPLOC4 binds ubiquitinated proteins and is necessary for the export of misfolded proteins from the ER to the cytoplasm, where they are degraded by the proteasome. The NPLOC4-UFD1-VCP complex regulates spindle disassembly at the end of mitosis and is necessary for the formation of a closed nuclear envelope (PubMed:10811609, PubMed:11740563, PubMed:11781570, PubMed:12411482, PubMed:12644454, PubMed:14636562). Acts as a negative regulator of type I interferon production via the complex formed with VCP and UFD1, which binds to RIGI and recruits RNF125 to promote ubiquitination and degradation of RIGI (By similarity).
Member: Ubiquitin recognition factor in ER-associated degradation protein 1, gene Ufd1, UniProt Q9ES53
  Location: Nucleus. Cytoplasm, cytosol
  Function: Essential component of the ubiquitin-dependent proteolytic pathway which degrades ubiquitin fusion proteins. The ternary complex containing UFD1, VCP and NPLOC4 binds ubiquitinated proteins and is necessary for the export of misfolded proteins from the ER to the cytoplasm, where they are degraded by the proteasome. The NPLOC4-UFD1-VCP complex regulates spindle disassembly at the end of mitosis and is necessary for the formation of a closed nuclear envelope. It may be involved in the development of some ectoderm-derived structures (PubMed:10811609). Acts as a negative regulator of type I interferon production via the complex formed with VCP and NPLOC4, which binds to RIGI and recruits RNF125 to promote ubiquitination and degradation of RIGI (By similarity).
  Evidence for the pathway: experimental (PMID:10811609)

Pathway: proteasomal ubiquitin-dependent pathway (protein degradation) in Rattus norvegicus (Rat).
